SNO1 (SGD:S000004701)
GO-CAM causal activity model. Organism: Saccharomyces cerevisiae S288C.

Annotated activities:
- SNO1 acts in pyridoxine biosynthetic process [genetic interaction: PMID 14764090]
- SNO1 acts in vitamin B6 biosynthetic process [mutant phenotype: PMID 12271461]
- SNO1 acts in 'de novo' pyridoxal 5'-phosphate biosynthetic process [mutant phenotype: PMID 30498136]
- SNO1 acts in negative regulation of apoptotic process [mutant phenotype: PMID 18355271]
Other statements:
- SNO1 (contributes to glutaminase activity) [direct assay: PMID 14764090]
- SNO1 (located in cytoplasm) [high throughput direct assay: PMID 14562095]
- SNO1 (part of glutaminase complex) [physical interaction: PMID 14764090]